Organism: Homo sapiens

Receptors in cell-cell communication lists:
- SLC29A2 (Equilibrative nucleoside transporter 2): listed by MEBOCOST; metabolite transporter

Ligand: Uracil